A biochemical reaction

[Equation]
Acetyl-CoA + Kanamycin B <=> CoA + N6'-Acetylkanamycin-B

[Compounds]
  CoA (C00010, C21H36N7O16P3S)
  Acetyl-CoA (C00024, C23H38N7O17P3S)
  Kanamycin B (C00825, C18H37N5O10)
  N6'-Acetylkanamycin-B (C03154, C20H39N5O11)

[Substrate-product pairs]
  CoA / Acetyl-CoA (RC00004)
  Kanamycin B / N6'-Acetylkanamycin-B (RC00096)

The reaction described above: acetyl-CoA:kanamycin-B N6'-acetyltransferase
KEGG reaction R01889

[Enzymes]
  aminoglycoside 6'-N-acetyltransferase (EC 2.3.1.82)

[Cross-references]
  RHEA: 16452
